PITPNM1
Type: protein
Organism: Homo sapiens
Identifier: O00562
Protein name: Membrane-associated phosphatidylinositol transfer protein 1

Curated causal relations that act on it:
- CDK1 (Cyclin-dependent kinase 1) up-regulates PITPNM1 by phosphorylation at Ser382 (DFIDAFAsPVEAEGT), Thr287 (SAASNTGtPDGPEAP).
  Evidence (PMID 15125835; Homo sapiens): Here we show that, at the onset of mitosis, cdk1 phosphorylates the peripheral golgi protein nir2 at multiple sites;of these, s382 is the most prominent. Phosphorylation of nir2 by cdk1 facilitates its dissociation from the golgi apparatus, and phospho-nir2(ps382) is localized in the cleavage furrow and midbody during cytokinesis.
  Evidence (PMID 15125835; Homo sapiens): T287 is phosphorylated by cdk1 during mitosis. Phosphorylation of nir2 by cdk1 facilitates its dissociation from the golgi apparatus, and phospho-nir2(ps382) is localized in the cleavage furrow and midbody during cytokinesis.
- MAPK1 (Mitogen-activated protein kinase 1) up-regulates PITPNM1 by phosphorylation at Thr1223 (AEREGPGtPPTTLAR), Thr794 (LEMLVPStPTSTSGA).
  Evidence (PMID 15125835; Homo sapiens): Both cdk1 and erk2 induced phosphorylation of the wild-type nir2. Substitution of t794 by alanine reduced the phosphorylation by erk2, whereas the double mutations t794/1223a completely abolished it. The requirement of multiple nir2 phosphorylation sites for plk1 binding may provide a mechanism that sets a threshold for the nir2-plk1 interaction during mitosis.